Representation molecular mechanisms underlying the tumoral properties of glioma cells
Cellular and Molecular Mechanisms Underlying Glioblastoma and Zebrafish Models for the Discovery of New Treatments. Pedro Reimunde, et al. Cancers (Basel). 2021 Mar;13(5):1087. PMC7961726, F2

Representation molecular mechanisms underlying the tumoral properties of glioma cells. A. Canonical pathway for miRNA biogenesis. miRNA are transcribed by RNA Pol II to produce the pri-miRNA that is later processed by the endonuclease Drosha/DGCR8 complex resulting in the formation of the hairpin precursor (pre-miRNA) that goes under a second cleavage by the endonuclease Dicer and generates a miRNA duplex. One of the strains, the mature ~22 nt (guide strain) is later loaded into the RISC (RNA Induced Silencing Complex) in association with Ago proteins. Via imperfect base-pairing to the 3′ UTR of its target mRNAs, miRNAs regulate the expression of its target genes by repressing mRNA translation and/or promoting mRNA degradation. B. miRNAs and target genes involved in GBM. Examples of miRNAs found to be downregulated or upregulated (indicated with the arrow) in GBM and their target genes involved in GBM pathology. C. Metabolic pathways altered in GBM. Metabolic switching towards aerobic glycolisis is a hallmark of cancer which controls the properties and functions of tumor cells, such as their increased proliferation or resistance to treatments. The therapeutic intervention of metabolic pathways, described in this figure, may offer new opportunities for the treatment of GBM.

Automatic matches of the figure's words to Danio rerio gene names (unchecked): faslg, dgcr8, mgmt, tp53
Automatic matches of the figure's words to Homo sapiens gene names (unchecked): EGFR, FASLG, PTEN, DGCR8, FOS, MGMT, TP53
Automatic matches of the figure's words to Mus musculus gene names (unchecked): Egfr, Pten, Dgcr8, Fos, Mgmt, Hk
